MNXR154125: 7-Dehydrochenodeoxycholic acid transport via sodium cotransport

Reaction: 7-Dehydrochenodeoxycholic acid [side 1] + 2 Na(+) [side 1] = 7-Dehydrochenodeoxycholic acid [side 2] + 2 Na(+) [side 2]
Mass and charge balanced. Transport between compartments.

The same reaction in each source database:
- BiGG 7DHCDCHOLt2 (7-Dehydrochenodeoxycholic acid transport via sodium cotransport): 2 Sodium [cytosol] + 7-Dehydrochenodeoxycholic acid; 7oxo-3alpha-hydroxy-5beta-cholan-24-oic acid [cytosol] = 2 Sodium [extracellular] + 7-Dehydrochenodeoxycholic acid; 7oxo-3alpha-hydroxy-5beta-cholan-24-oic acid [extracellular]
